MNXR194075: cysteine-type anaerobic sulfatase-maturating enzyme

Reaction: L-cysteinyl-[sulfatase] + S-adenosyl-L-methionine + H2O = 3-oxo-L-alanyl-[sulfatase] + 5'-deoxyadenosine + hydrogen sulfide + L-methionine
Not balanced or not checked.
Compounds:
- L-cysteinyl-[sulfatase] (MNXM1090590; rheaG:12900)
- S-adenosyl-L-methionine (MNXM1363767; chebi:59789), C15H23N6O5S, charge 1, SMILES C[S+](CC[C@H]([NH3+])C(=O)[O-])C[C@H]1O[C@@H](N2C=NC3=C2N=CN=C3N)[C@H](O)[C@@H]1O
- H2O (WATER; mnx:WATER), H2O, charge 0, SMILES [H]O[H]
- 3-oxo-L-alanyl-[sulfatase] (MNXM1090591; rheaG:12901)
- 5'-deoxyadenosine (MNXM1103313; chebi:17319), C10H13N5O3, charge 0, SMILES C[C@H]1O[C@@H](N2C=NC3=C2N=CN=C3N)[C@H](O)[C@@H]1O
- hydrogen sulfide (MNXM1366460; chebi:29919), HS, charge -1, SMILES [H][S-]
- L-methionine (MNXM738804; chebi:57844), C5H11NO2S, charge 0, SMILES CSCC[C@H]([NH3+])C(=O)[O-]
EC numbers: 1.8.98.7 (cysteine-type anaerobic sulfatase-maturating enzyme)

The same reaction in each source database:
- Rhea 61592: L-cysteinyl-[sulfatase] + S-adenosyl-L-methionine + H2O = 3-oxo-L-alanyl-[sulfatase] + hydrogen sulfide + 5'-deoxyadenosine + L-methionine + 2 H(+)
